superpathway of anaerobic sucrose degradation

Organism: Arabidopsis thaliana
Source: AraCyc PMN 17

Identifier: PWY-7345
Pathway class: Sucrose Degradation
Sub-pathways: sucrose degradation II (sucrose synthase); pyruvate fermentation to (S)-lactate; glycolysis II (from fructose 6-phosphate); pyruvate fermentation to ethanol II

Reaction steps:
[sucrose degradation II (sucrose synthase)]
1. sucrose + UDP + H+ => UDP-α-D-glucose + β-D-fructofuranose (EC 2.4.1.13; SUCROSE-SYNTHASE-RXN)
   enzyme: sucrose synthase, encoded by SUS4 (AT3G43190), SUS5 (AT5G37180), SUS6 (AT1G73370); evidence: PMID 17257168
   enzyme: sucrose synthase, encoded by SUS1 (AT5G20830); evidence: PMID 17257168, 10567234, 14367373, 8220487. Note: Sucrose synthase catalyzes the conversion of sucrose and UDP to UDP-glucose and fructose. Although the cleavage of sucrose by sucrose synthase was shown to be reversible [PMID 14367373], biochemical and physiological studies indicate that sucrose synthase acts only in the breakdown of sucrose in vivo. The SUS1 gene encoding sucrose synthase was isolated from Arabidopsis thaliana. It was shown that during anaerobiosis the increase in SUS1 mRNA levels correlated with an increase in sucrose synthase activity in the roots [PMID 8220487]. At the time of this review the enzyme encoded by SUS1 has not been characterized.
   enzyme: sucrose synthase, encoded by SUS3 (AT4G02280); evidence: PMID 17257168, 20559653. Note: The SUS3 sucrose synthase appears to play an important role in carbohydrate metabolism during seed maturation. Analyses of a sus3 mutant revealed a deficiency in sucrose synthase activity 18 days after flowering [PMID 20559653]. This is consistent with the observation that SUS3 transcript levels increase significantly during the late maturation stages of seed development [PMID 18635527, 18701523, 20559653, 17257168]. sus3 mutant plants have decreased starch levels during certain periods of embryonic development as well as decreased fatty acid concentrations. Many other metabolic perturbations were also observed in sus3 mutants during seed maturation [PMID 20559653].
   enzyme: sucrose synthase, encoded by SUS2 (AT5G49190); located in cytosol, plastid; evidence: PMID 17257168, 20559653, 10567234. Note: The SUS2 sucrose synthase appears to play an important role in carbohydrate metabolism during seed maturation. Although efforts to directly assay for enzyme activity failed due to problems with enzyme solubility [PMID 17257168], analyses of a sus2 mutant revealed a deficiency in sucrose synthase activity 12 and 15 days after flowering [PMID 20559653]. There are some reports that SUS2 transcript levels are increased in leaves specifically by O(2) deficiency [PMID 10567234] whereas other reports indicate that SUS2 is expressed only in seeds [PMID 20559653]. Further exploration of the expression pattern during seed development indicated that SUS2 transcript and protein levels peak about 15 days after flowering, consistent with the loss of sucrose synthase activity in the sus2 mutant during this time period [PMID 18635527, 18701523, 20559653]. sus2 mutant plants have decreased starch levels during certain periods of embryonic development as well as decreased fatty acid concentrations, but they also have elevated total protein levels from 12 to 15 days after flowering. Many other metabolic perturbations were also discerned during this period of seed maturation [PMID 20559653].
2. UDP-α-D-glucose + pyrophosphate <=> α-D-glucopyranose 1-phosphate + UTP + H+ (EC 2.7.7.64, 2.7.7.9; GLUC1PURIDYLTRANS-RXN)
   enzyme: UTP:glucose-1-phosphate uridylyltransferase, encoded by AT5G52560; evidence: PMID 16757173, 19509290. Note: USP is a UDP-sugar pyrophosphorylase with a broad substrate specificity [PMID 16757173, 17341835]. Therefore it is likely to participate in several related nucleotide sugar salvage pathways. It may also contribute to the de novo biosynthesis of UDP-GlcA via the UDP-α-D-glucuronate biosynthesis (from myo-inositol) pathway [PMID 16757173]. In one study, it was shown to have a preference for α-D-glucuronate 1-phosphate in the forward direction and UDP-α-D-glucuronate in the reverse direction in vitro. The enzyme also had a strict preference for UTP as a nucleotide donor and required Mn2+ or Mg2+ but did not function with Ca2+ [PMID 16757173]. There is some disagreement about whether the enzyme acts on β-L-arabinose 1-phosphate and α-D-xylose 1-phosphate at physiologically relevant levels [PMID 16757173, 17341835]. There was also no direct characterization of the ability of USP to act on α-D-galacturonate 1-phosphate (GalA-1-P), however, if purified recombinant USP is added to a reaction mixture containing the products of GalAK, including GalA-1-P, then UDP-α-D-galacturonate is formed [PMID 19509290]. Expression analysis indicates that USP transcripts are present in Arabidopsis seedlings, rosettes, and inflorescences and UDP-glucuronate pyrophosphorylase activity can also be detected in these organs and tissues although it cannot be conclusively attributed to USP [PMID 16757173].
   enzyme: ADP:glucose-1-phosphate adenylyltransferase, encoded by AT5G18200; evidence: PMID 16519510
   enzyme: glucose-1-phosphate uridylyltransferase, encoded by AT2G35020; evidence: PMID 20557289. Note: UDP-N-acetylglucosamine (UDP-GlcNAc) is an essential precursor for glycoprotein and glycolipid biosynthesis in plants and it can also serve as a regulatory modification on signaling proteins. This enzyme, GlcNAc1pUT2, is capable of synthesizing UDP-N-acetyl-α-D-glucosamine (UDP-GlcNAc) from UTP and N-acetyl-α-D-glucosamine 1-phosphate in vitro [PMID 20557289]. It can also catalyze the reverse reaction using UDP-GlcNAc and the less common 4-epimer, UDP-N-acetyl-D-galactosamine (UDP-GalNAc) [PMID 20557289]. In addition, unlike the related protein GlcNAc1pUT1, this enzyme can also act on α-D-glucopyranose 1-phosphate.
   enzyme: UTP-monosaccharide-1-phosphate uridylyltransferase, encoded by AT3G56040, AT5G17310
3. α-D-glucopyranose 1-phosphate <=> D-glucopyranose 6-phosphate (EC 5.4.2.2; PHOSPHOGLUCMUT-RXN)
   enzyme: phosphoglucomutase, encoded by PGM (AT5G51820)
   enzyme: phosphoglucomutase (alpha-D-glucose-1,6-bisphosphate-dependent), encoded by AT5G17530, AT1G23190, AT1G70820, AT1G70730
4. α-D-glucose 6-phosphate <=> β-D-fructofuranose 6-phosphate (EC 5.3.1.9; PGLUCISOM-RXN)
   enzyme: glucose-6-phosphate isomerase, encoded by AT5G42740
   enzyme: phosphoglucose isomerase, encoded by PGI1 (AT4G24620); evidence: PMID 10806248. Note: An Arabidopsis mutant (pgi1-1) with a missense mutation of the PGI1 gene has a reduced plastidic phosphoglucose isomerase (PGI) activity representing only 6.5% of that of the wild-type [PMID 10806248]. The mutant is deficient in starch synthesis.
5. β-D-fructofuranose + ATP => H+ + β-D-fructofuranose 6-phosphate + ADP (EC 2.7.1.4; FRUCTOKINASE-RXN)
   enzyme: fructokinase, encoded by AT1G06020, AT1G47845, AT2G31390, AT5G51830, AT4G37840, AT3G59480, AT1G69200, AT3G20040, AT4G28706, AT1G06030, AT4G10260, AT1G66430, AT1G50390, AT3G54090, AT1G50460, AT1G47840
   enzyme: hexokinase, encoded by HXK1 (AT4G29130); evidence: PMID 10402427, 9014361, 16376570. Note: The Arabidopsis thaliana gene HXK1 was selected for its ability to complement the phenotype of the hxk1 hxk2 yeast double mutant, which completely lacks hexokinase (HXK) activity. The gene allowed the recombinant yeast strains to grown on media supplemented with fructose [PMID 9014361]. In spite of their ability to confer fructose utilization to the recombinant yeast, the enzyme encoded by this gene is unlikely to be a fructokinase as it is able to phosphorylate glucose (data not shown [PMID 9014361]). However, a later study showed that the enzyme was indeed able to catalyze the phosphorylation of both glucose and fructose [PMID 10402427], although the enzyme shows a definite preference for the former.
   follows step 1
[glycolysis II (from fructose 6-phosphate)]
6. β-D-fructofuranose 1,6-bisphosphate + H2O => β-D-fructofuranose 6-phosphate + phosphate (EC 3.1.3.11; F16BDEPHOS-RXN)
   enzyme: fructose-bisphosphatase, encoded by AT5G64380, AT3G05170, AT1G08940
   enzyme: fructose 1,6-bisphosphatase, encoded by HCEF1 (AT3G54050); evidence: PMID 18811733, 1849642, 10581254. Note: Note: The information concerning this enzyme described below was determined using HCEF1 from Arabidopsis thaliana. However, there is no strong evidence that sequence of the HCEF1 protein from Arabidopsis thaliana is notably different from the protein sequence for Arabidopsis thaliana, therefore it seems likely the the proteins will behave in the same manner. HCEF1 is a chloroplastic fructose 1,6-bisphosphatase (FBPase)[PMID 15028209, 16207701, 15448173]. This enzyme likely plays a role in the Calvin-Benson-Bassham cycle in the stroma of the chloroplast [PMID 16207701, 15448173]. Although it is not predicted to have a direct role in cytosolic sucrose formation (which involves the cytosolic FBP), plants with reduced levels of HCEF1 have increased levels of sucrose. They also have net higher photosynthetic rates and higher cyclic electron flow [PMID 20081115, 15448173], in contrast to plants with reduced cytosolic FBP that exhibit a reduction in photosynthesis [PMID 18811733]. FBPase enzymes typically exist as homotetrameric complexes [PMID 1849642], but this has not yet been experiementally verified for HCEF1. In addition, these enzymes are typically subject to allosteric inhibition by β-D-fructose 2,6-bisphosphate and AMP. Although the cytosolic and chloroplastic versions of this protein are structurally quite similar, the chloroplastic isoforms typically have an extra loop of 20–30 amino acids that contains three cysteines that are required for the disulfide bridge that allows for light-mediated redox-based regulation of this enzyme [PMID 10581254].
   enzyme: fructose-1,6-bisphosphatase, encoded by FINS1 (AT1G43670); evidence: PMID 21253566, 10998187, 18811733, 1849642. Note: FINS1 is a fructose-1,6-bisphosphatase based on enzymatic assays performed on Arabidopsis thaliana col protoplasts overexpressing FINS1. Mutation of two conserved serine residues (S126A, S127A) abolishes the enzyme's catalytic activity. Unlike its chloroplastic counterpart cpFBP, FINS1 likely plays a role in sucrose cytosolic metabolism in the light [PMID 21253566]. Therefore, it is not surprising that fins1 mutants have reduced levels of sucrose and have elevated levels of starch during the day [PMID 10998187]. This enzyme, in addition to catalyzing the formation of D-fructose-6-phosphate, appears to play a role in fructose-mediated signaling that is independent of its enzymatic activity [PMID 21253566]. In addition, atcfbp-1 mutants have reduced photosynthetic rates [PMID 18811733]. Although FINS1 is expected to be cytosolic, a GFP-tagged version localizes to the cytoplasm and the nucleus. It is unclear whether its signaling function depends on its nuclear localization [PMID 21253566]. FBPase enzymes typically exist as homotetrameric complexes [PMID 1849642], but this has not yet been experiementally verified for FINS1. In addition, these enzymes are typically subject to allosteric inhibition by β-D-fructose 2,6-bisphosphate and AMP.
   follows step 7
7. ATP + β-D-fructofuranose 6-phosphate => H+ + ADP + β-D-fructofuranose 1,6-bisphosphate (EC 2.7.1.11; 6PFRUCTPHOS-RXN)
   enzyme: 6-phosphofructokinase, encoded by AT4G26270, AT1G19600, AT5G47810, AT4G27600, AT5G61580, AT1G06730, AT2G22480, AT4G32840, AT4G29220, AT5G56630
8. β-D-fructofuranose 1,6-bisphosphate <=> glycerone phosphate + D-glyceraldehyde 3-phosphate (EC 4.1.2.13; F16ALDOLASE-RXN)
   enzyme: fructose-bisphosphate aldolase, encoded by AT2G01140, AT2G36460, AT4G38970, AT4G26530, AT3G52930, AT5G03690, AT2G21330, AT4G26520
9. glycerone phosphate <=> D-glyceraldehyde 3-phosphate (EC 5.3.1.1; TRIOSEPISOMERIZATION-RXN)
   enzyme: triose-phosphate isomerase, encoded by AT2G21170; located in chloroplast; evidence: PMID 20097871. Note: This enzyme appears to be important for allowing seedlings to make use of seed energy stores before they can become autotrophic [PMID 20097871]. pdTPI had an activity of 32.2 nmol min^-1 mg^-1 when assayed in vitro [PMID 20097871]. A ptPDI mutant with reduced transcript levels (SALK_152526) is severely stunted in growth. The seeds germinate at a rate comparable to wild type seeds but they begin to show aberrant phenotypes 3 to 4 days post-germination. Their cotyledons are paler and their primary roots are shorter than in wild type seedlings. The mutants have fewer chloroplasts per cell and the chloroplast differentiation seems to be delayed. They have fewer starch granules in their stroma. These mutants grow like wild type seedlings under dark-grown conditions. Light-grown pdtpi mutant tissue has roughly 40% less triose phosphate isomerase activity than comparable wild-type tissue. pdtpi seedlings also have elevated levels of glycerol, glycerol-3-phosphate, and dihydroxyacetone phosphate (DHAP) and reduced levels of glyceraldehyde-3-phosphate [PMID 20097871]. The level of methylglyoxal (MG) is doubled in mutant seedlings. Total lipid content is slightly reduced, but there are notable differences between various lipid components (e.g. MGDG vs. DGDG). Overall the changes in composition indicate an enhancement of the eukaryotic galactolipid biosynthesis pathway and a decrease in the prokaryotic pathway variant. DHAP and MG accumulation in the mutant may be responsible for many of the aberrant phenotypes [PMID 20097871].
   enzyme: triose-phosphate isomerase, encoded by AT3G55440; inhibited by glutathione disulfide; evidence: PMID 12881492. Note: A triose-phosphate isomerase (TGI)-encoding gene of Arabidopsis thaliana was cloned through PCR amplification and expressed in E. coli from which recombinant enzymes were extracted [PMID 12881492]. The enzyme proved to be very labile in the absence of bovine serum albumine (BSA) which, being rich in cysteine residues, serves as an antioxidant stabilizing agent. Under these conditions, the enzyme was shown to have triose-phosphate isomerase activity [PMID 12881492]. The activity of the enzyme is reduced to less than 20% in the presence of 2.5 mM glutathione disulfide. This inactivation is reversible by addition of glutathione. In the absence of BSA or L-dithiothreitol, the recombinant enzyme was rapidly and irreversibly inactivated, suggesting that it is subject to spontaneous oxidation. This phenomenon is promoted by the addition of glutathione [PMID 12881492].
10. D-glyceraldehyde 3-phosphate + phosphate + NAD+ <=> H+ + 3-phospho-D-glyceroyl phosphate + NADH (EC 1.2.1.12; GAPOXNPHOSPHN-RXN)
   enzyme: glyceraldehyde-3-phosphate dehydrogenase (NAD(H)-dependent, encoded by GapB (AT1G42970.1). Note: It is unclear whether this enzyme is capable of functioning as a monomer. In higher plant chloroplasts, the GapB enzyme is part of an A2B2 heterotetramer (see AB-GADPH and AB-GADPH). Interestingly, the GapB protein is very similar to the GapA proteins in its N-terminal end, but, it has a C-terminal extension (CTE) with homology to a portion of the CP12 negative regulatory protein (see CP12-2). While CP12-2) makes the A4-GADPH complex redox-sensitive, the CTE of GapB makes the A2B2 complex redox-sensitive and subject to autoregulation. Both of these mechanisms help to reduce the NADPH-dependent activity of the enzyme complexes in the dark [PMID 17031544]. GapB has not yet been experimentally characterized in Arabidopsis, but its activity and participation in complexes has been inferred from other studies in the chloroplasts of higher plants [PMID 17031544].
   enzyme: glyceraldehyde-3-phosphate dehydrogenase (phosphorylating), encoded by GapC-1 (AT3G04120), AT1G13440
   enzyme: glyceraldehyde-3-phosphate dehydrogenase, encoded by GapCp-1 (AT1G79530), GapCp-2 (AT1G16300); located in plastid; evidence: PMID 19675149. Note: Glycolytic glyceraldehyde-3-phosphate dehydrogenase (GAPDH) catalyzes the conversion of glyceraldehyde-3-phosphate to 1,3-bisphosphoglycerate with concomitant reduction of NAD+ to NADH. Among the seven GAPDH genes in the Arabidopsis genome, two are plastidic, GAPCp1 (At1g79530) and GAPCp2 (At1g16300). In GAPCp1 and GAPCp2 double mutants, the NAD+-dependent GAPDH activity was reduced for about 25% in plastid-enriched fractions, when compared to controls. The double mutant plants had arrested root development, a phenotype could be reversed by serine supplementation in the growth medium. It suggests that the in vivo function of the plastidic GAPDH genes is to supply the 3-phosphoglycerate substrate to the phosphorylated pathway of serine biosynthesis in the plastid.
   follows step 8
11. 3-phospho-D-glyceroyl phosphate + ADP <=> 3-phospho-D-glycerate + ATP (EC 2.7.2.3; PHOSGLYPHOS-RXN)
   enzyme: phosphoglycerate kinase, encoded by AT3G12780, PGK (AT1G79550), AT1G56190
12. 3-phospho-D-glycerate <=> 2-phospho-D-glycerate (EC 5.4.2.11; RXN-15513)
   enzyme: phosphoglycerate mutase (2,3-diphosphoglycerate-dependent), encoded by AT1G22170, AT3G26780, AT5G62840, AT1G78050
13. 3-phospho-D-glycerate <=> 2-phospho-D-glycerate (EC 5.4.2.12; 3PGAREARR-RXN)
   enzyme: phosphoglycerate mutase (2,3-diphosphoglycerate-independent), encoded by AT4G09520, AT1G09780, AT3G08590, AT3G30841
   follows step 11
14. 2-phospho-D-glycerate <=> phosphoenolpyruvate + H2O (EC 4.2.1.11; 2PGADEHYDRAT-RXN)
   enzyme: enolase, encoded by AT2G36530; evidence: PMID 12032082. Note: An Arabidopsis thaliana mutant (los2) was characterized, which exhibits a wilting phenotype under cold and light growth conditions (no phenotype was observed under dark cold or normal growth conditions) [PMID 12032082]. The point mutation was identified in the LOS gene which was predicted to encode a protein with enolase (phosphopyruvate hydratase) activity. The gene was heterologously expressed in E. coli where its function was confirmed [PMID 12032082]. Expression of the los2 mutant gene produced a protein with a significantly reduced activity at 22°C. Tissue extracts of the mutant Arabidopsis plants also had a significantly lower enolase activity at 22°C [PMID 12032082].
   enzyme: phosphopyruvate hydratase, encoded by AT2G29560
   enzyme: phosphopyruvate hydratase, encoded by AT1G74030; located in plastid
   follows step 12
15. H+ + phosphoenolpyruvate + ADP => pyruvate + ATP (EC 2.7.1.40; PEPDEPHOS-RXN)
   enzyme: pyruvate kinase, encoded by AT4G26390, AT3G25960, AT3G55650, AT5G56350, AT5G63680, AT3G04050, AT3G49160, AT5G08570, AT2G36580, AT3G55810, AT3G52990
   follows step 16
16. H2O + pyruvate + ATP <=> 2 H+ + phosphate + phosphoenolpyruvate + AMP (EC 2.7.9.2; PEPSYNTH-RXN)
   no enzyme is linked to this step in the database
[pyruvate fermentation to (S)-lactate]
17. pyruvate + NADH + H+ <=> (S)-lactate + NAD+ (EC 1.1.1.27; L-LACTATE-DEHYDROGENASE-RXN)
   enzyme: L-lactate dehydrogenase, encoded by AT4G17260, AT1G31095
[pyruvate fermentation to ethanol II]
18. H+ + pyruvate => acetaldehyde + CO2 (EC 4.1.1.1; RXN-6161)
   no enzyme is linked to this step in the database
19. acetaldehyde + NADH + H+ <=> ethanol + NAD+ (EC 1.1.1.1; ALCOHOL-DEHYDROG-RXN)
   enzyme: alcohol dehydrogenase, encoded by ADH (AT1G77120); evidence: PMID 2277648

Genes (92): SUS4, SUS5, SUS1, SUS6, SUS3, SUS2, USP, AT5G18200, GlcNAc1pUT2, UGP3, UGP2, PGM, AT5G17530, PGM3, AT1G70820, PGM2, AT5G42740, PGI1, AT1G06020, AT1G47845, AT2G31390, AT5G51830, HKL3, AT3G59480, FLN2, ATHXK4, AT4G28706, AT1G06030, AT4G10260, AT1G66430, AT1G50390, FLN1, HKL1, HXK1, HXK3, AT5G64380, HCEF1, FBP, AT3G05170, AT1G08940, PFK3, AT1G19600, PFK2, NARA5, PFK4, AT1G06730, PFK5, PFK6, PFK1, PFK7, PDE345, FBA6, FBA2, FBA5, FBA8, FBA4, FBA1, FBA7, TIM, TPI, GAPB, GAPC1, GAPC2, GAPCP-1, GAPCP-2, PGK1, PGK, AT1G56190, AT1G22170, MEF14, AT5G62840, AT4G09520, iPGAM1, iPGAM2, AT3G30841, LOS2, ENOC, ENO1, AT4G26390, AT3G25960, AT3G55650, AT5G56350, AT5G63680, AT3G04050, AT3G49160, AT5G08570, AT2G36580, AT3G55810, AT3G52990, AT4G17260, AT1G31095, ADH1
